Reaction catalysed:
- a 1,2-diacyl-sn-glycero-3-phospho-(1D-myo-inositol) + UDP-N-acetyl-alpha-D-glucosamine = a 6-(N-acetyl-alpha-D-glucosaminyl)-1-(1,2-diacyl-sn-glycero-3-phospho)-1D-myo-inositol + UDP + H(+)
Rhea reactions: a 1,2-diacyl-sn-glycero-3-phospho-(1D-myo-inositol) + UDP-N-acetyl-alpha-D-glucosamine = a 6-(N-acetyl-alpha-D-glucosaminyl)-1-(1,2-diacyl-sn-glycero-3-phospho)-1D-myo-inositol + UDP + H(+) (RHEA:14789)
Pathways recorded on its proteins:
- Glycolipid biosynthesis; glycosylphosphatidylinositol-anchor biosynthesis (18)

Swiss-Prot proteins (18 in 10 organisms):
- Arabidopsis thaliana (Mouse-ear cress): PIGA (Q94BX4), PIGC (O64761), At1g61280 (O64792)
- Dictyostelium discoideum (Social amoeba): pigC (Q54M40)
- Eremothecium gossypii (strain ATCC 10895 / CBS 109.51 / FGSC 9923 / NRRL Y-1056) (Yeast) (Ashbya gossypii): GPI19 (Q756D4)
- Homo sapiens (Human): PIGA (P37287)
- Mus musculus (Mouse): Piga (Q64323)
- Saccharomyces cerevisiae (strain ATCC 204508 / S288c) (Baker's yeast): GPI15 (P53961), GPI19 (Q04082), GPI1 (P53306), GPI2 (P46961), SPT14 (P32363)
- Saccharomyces cerevisiae (strain AWRI1631) (Baker's yeast): SPT14 (B5VSZ6)
- Saccharomyces cerevisiae (strain RM11-1a) (Baker's yeast): SPT14 (B3LKQ3)
- Saccharomyces cerevisiae (strain YJM789) (Baker's yeast): SPT14 (A6ZW78)
- Schizosaccharomyces pombe (strain 972 / ATCC 24843) (Fission yeast): gpi15 (Q9Y7L7), gpi2 (O59802), gpi3 (P87172)

This is EC 2.4.1.198, phosphatidylinositol N-acetylglucosaminyltransferase.
Other names: UDP-N-acetyl-D-glucosamine:phosphatidylinositol N-acetyl-D-glucosaminyltransferase; uridine diphosphoacetylglucosamine alpha1,6-acetyl-D-glucosaminyltransferase
Class: Transferases (EC 2.-.-.-) > Glycosyltransferases (EC 2.4.-.-) > Hexosyltransferases (EC 2.4.1.-)
Comments:
- Involved in the first step of glycosylphosphatidylinositol (GPI) anchor formation in all eukaryotes.
- In mammalian cells, the enzyme is composed of at least five subunits (PIG-A, PIG-H, PIG-C, GPI1 and PIG-P).
- PIG-A subunit is the catalytic subunit.
- In some species, the long-chain acyl groups of the phosphatidyl group are partly replaced by long-chain alkyl or alk-1-enyl groups.
